# C1y-C1z:*-O1a:C1y+C2x+C8y-C1y+C2x+C8y
KEGG reaction class RC02524 (atom-type changes at the reaction centre, the different atoms and the matched atoms)

Substrate-product pairs:
- Aflatoxin B1 / Aflatoxin M1

Reactions:
- Aflatoxin B1 + Oxygen + NADPH + H+ <=> Aflatoxin M1 + H2O + NADP+ (R09405)
